A KEGG ortholog group

[Reactions catalysed]
- S-Adenosyl-L-methionine + 2,7-Dihydroxy-5-methyl-1-naphthoate <=> S-Adenosyl-L-homocysteine + 2-Hydroxy-7-methoxy-5-methyl-1-naphthoate (R10963)

[Pathways]
- Biosynthesis of enediyne antibiotics (map01059)
- Metabolic pathways (map01100)
- Biosynthesis of secondary metabolites (map01110)

[Modules]
- Neocarzinostatin naphthoate moiety biosynthesis, malonyl-CoA => 2-hydroxy-5-methyl-1-naphthoate => 2-hydroxy-7-methoxy-5-methyl-1-naphthoyl-CoA (M00830)

[Functional classification]
- KEGG Orthology (KO) > Brite Hierarchies > Protein families: metabolism > Polyketide biosynthesis proteins
- Enzymes > 2. Transferases > 2.1  Transferring one-carbon groups > 2.1.1  Methyltransferases > 2.1.1.303  this ortholog
- Polyketide biosynthesis proteins > Polyketide tailoring proteins > Methylase

Name of this ortholog: 2,7-dihydroxy-5-methyl-1-naphthoate 7-O-methyltransferase
KEGG ortholog K20421
Symbol: ncsB1
EC: 2.1.1.303

[References]
- Luo Y et al. Regiospecific O-methylation of naphthoic acids catalyzed by NcsB1, an O-methyltransferase involved in the biosynthesis of the enediyne antitumor antibiotic neocarzinostatin. J Biol Chem 283:14694-702 (2008) doi:10.1074/jbc.M802206200
